Ortholog: phycoerythrin-associated linker protein
KEGG ortholog K05380
Symbol: cpeE

[Pathways]
- Photosynthesis - antenna proteins (map00196)
- Metabolic pathways (map01100)

[Functional classification]
- Photosynthesis proteins > Antenna proteins > Phycobilisome - Cyanobacteria, Red alga [OT] > Phycoerythrin (PE)
